sbl (ZFIN:ZDB-GENE-070117-2412)
GO-CAM causal activity model. Organism: Danio rerio.

Annotated activities:
- ZDB-GENE-070117-2412 acts causally upstream of or within eye pigmentation [mutant phenotype: PMID 9007256]
- ZDB-GENE-070117-2412 acts causally upstream of or within developmental pigmentation [mutant phenotype: PMID 9007256]